Regulator: NR2F6 (nuclear receptor subfamily 2 group F member 6)
Species: Homo sapiens
Database: CollecTRI2
Regulator class: DNA-binding transcription factor
Content: signed links from curated resources and from text mining of abstracts (ExTRI2); counts in brackets are statements of an increase or a decrease

Activated targets (6):
- ACAT1 (acetyl-CoA acetyltransferase 1): ExTRI2; PMID 36890220
- CYP11B2 (cytochrome P450 family 11 subfamily B member 2): ExTRI2; PMID 21546879
- DDA1 (DET1 and DDB1 associated 1): ExTRI2 (3 up, 0 down); PMID 28387912
- GRPEL2 (GrpE like 2, mitochondrial): ExTRI2; PMID 36927450
- NACC1 (nucleus accumbens associated 1): ExTRI2; PMID 37406115
- XIAP (X-linked inhibitor of apoptosis): ExTRI2; PMID 21696885

Repressed targets (14):
- POU5F1 (POU class 5 homeobox 1): NTNU Curated; PMID 8289793
- APOC2 (apolipoprotein C2): TFactS
- IL21 (interleukin 21): ExTRI2 (0 up, 2 down); PMID 31509749
- APOA1 (apolipoprotein A1): TFactS
- OXT (oxytocin/neurophysin I prepropeptide): ExTRI2, GEREDB (0 up, 4 down); PMID 9343308
- LHCGR (luteinizing hormone/choriogonadotropin receptor): ExTRI2, TRRUST, TFactS, SIGNOR, DoRothEA_A (1 up, 7 down); PMID 11682620, 10644740, 12972613
- CYP19A1 (cytochrome P450 family 19 subfamily A member 1): ExTRI2, TRRUST; PMID 11973645
- PER1 (period circadian regulator 1): GEREDB; PMID 15741322
- PDGFRB (platelet derived growth factor receptor beta): ExTRI2 (0 up, 2 down); PMID 32203934
- REN (renin): GEREDB, NTNU Curated (0 up, 4 down); PMID 12690040, 22278040
- IFNG (interferon gamma): ExTRI2 (0 up, 3 down); PMID 26387951, 33589606
- IL2 (interleukin 2): ExTRI2, CytReg (1 up, 3 down); PMID 18701084, 26992368, 26387951
- IL17A (interleukin 17A): ExTRI2, CytReg, GEREDB, NTNU Curated (1 up, 6 down); PMID 18701084, 22921335, 25505127
- TNF (tumor necrosis factor): ExTRI2; PMID 26992368

Targets with no sign in the literature, given a positive sign by the database's default rules (8):
- APOA2 (apolipoprotein A2): ExTRI2, TRRUST; PMID 1639815
- APOB (apolipoprotein B): ExTRI2, TRRUST; PMID 1639815
- APOC3 (apolipoprotein C3): ExTRI2, TRRUST; PMID 1639815
- CD36 (CD36 molecule (CD36 blood group)): ExTRI2; PMID 33173745
- FKBP10 (FKBP prolyl isomerase 10): ExTRI2; PMID 37406115
- KCNJ16 (potassium inwardly rectifying channel subfamily J member 16): ExTRI2; PMID 37624905
- METTL3 (methyltransferase 3, N6-adenosine-methyltransferase complex catalytic subunit): ExTRI2; PMID 36890220
- PRL (prolactin): ExTRI2; PMID 16721029
